MNXR99254: Fatty acid oxidation

Reaction: 8 NADH + 9 acetyl-CoA + 2 NADP(+) + 8 H2O2 = Octadecynoyl CoA n C182CoA + 8 CoA + 8 O2 + 2 NADPH + 8 NAD(+) + 8 H2O
Not balanced or not checked.

The same reaction in each source database:
- BiGG FAO182p_eveneven (Fatty acid oxidation): 9 Acetyl-CoA + 8 Hydrogen peroxide + 6 H+ + 8 Nicotinamide adenine dinucleotide - reduced + 2 Nicotinamide adenine dinucleotide phosphate = 8 Coenzyme A + 8 H2O H2O + 8 Nicotinamide adenine dinucleotide + 2 Nicotinamide adenine dinucleotide phosphate - reduced + 8 O2 O2 + Octadecynoyl CoA  n C182CoA  C39H62N7O17P3S
